A KEGG ortholog group

Pathways
- ABC transporters (map02010)
- cAMP signaling pathway (map04024)
- Phagosome (map04145)
- AMPK signaling pathway (map04152)
- Tight junction (map04530)
- Gastric acid secretion (map04971)
- Pancreatic secretion (map04972)
- Bile secretion (map04976)
- Vibrio cholerae infection (map05110)

Diseases
- Cystic fibrosis (H00218)
- Hereditary pancreatitis (H00933)
- Congenital bilateral absence of vas deferens (H01033)

Functional classification
- KEGG Orthology (KO) > Brite Hierarchies > Protein families: signaling and cellular processes > Transporters
- Enzymes > 5. Isomerases > 5.6  Isomerases altering macromolecular conformation > 5.6.1  Enzymes altering polypeptide conformation or assembly > 5.6.1.6  channel-conductance-controlling ATPase
- Transporters > ABC transporters, eukaryotic type > ABCC (CFTR/MRP) subfamily > ABCC7 subgroup

The ortholog described above: cystic fibrosis transmembrane conductance regulator
KEGG ortholog K05031
Symbol: CFTR, ABCC7
EC: 5.6.1.6

Genes in model organisms
- Homo sapiens (human): CFTR
- Mus musculus (house mouse): Cftr
- Rattus norvegicus (rat): Cftr
- Danio rerio (zebrafish): cftr

Cross-references
- GO: 0005260
- TC: 3.A.1.202

References
- Riordan JR et al. Identification of the cystic fibrosis gene: cloning and characterization of complementary DNA. Science 245:1066-73 (1989) PMID:2475911
